Citrate cycle (TCA cycle) in Komagataella pastoris
Subsystem of Irani2015 - Genome-scale metabolic model of P.pastoris N-glycosylation (BioModels BIOMD0000001096), a genome-scale metabolic model of Komagataella pastoris. It holds 18 reactions and 15 genes.

1. (S)-malate:NAD+ oxidoreductase (r63)
   NAD+_C21H27N7O14P2 + (S)-Malate_C4H6O5 ⇌ H+_H + NADH_C21H29N7O14P2 + Oxaloacetate_C4H4O5  (mitochondrion)
   Genes: PAS_chr2-1_0238

2. acetyl-CoA:oxaloacetate C-acetyltransferase (thioester-hydrolysing) (r420)
   Acetyl-CoA_C23H38N7O17P3S + Oxaloacetate_C4H4O5 + H2O_H2O → CoA_C21H36N7O16P3S + Citrate_C6H8O7  (mitochondrion)
   Genes: PAS_chr1-1_0475

3. succinyl-CoA:enzyme N6-(dihydrolipoyl)lysine S-succinyltransferase (r403)
   CoA_C21H36N7O16P3S + [Dihydrolipoyllysine-residue succinyltransferase] S-succinyldihydrolipoyllysine_C12H20NO4S2R → Enzyme N6-(dihydrolipoyl)lysine_C8H16NOS2R + Succinyl-CoA_C25H40N7O19P3S  (mitochondrion)
   Genes: PAS_chr1-3_0094

4. enzyme N6-(dihydrolipoyl)lysine:NAD+ oxidoreductase (r276)
   Enzyme N6-(dihydrolipoyl)lysine_C8H16NOS2R + NAD+_C21H27N7O14P2 → H+_H + Enzyme N6-(lipoyl)lysine_C8H14NOS2R + NADH_C21H29N7O14P2  (mitochondrion)
   Genes: PAS_chr2-2_0048

5. 2-oxoglutarate dehydrogenase complex: oxoglutarate dehydrogenase (r173)
   Enzyme N6-(lipoyl)lysine_C8H14NOS2R + 3-Carboxy-1-hydroxypropyl-ThPP_C16H25N4O10P2S → Thiamin diphosphate_C12H19N4O7P2S + [Dihydrolipoyllysine-residue succinyltransferase] S-succinyldihydrolipoyllysine_C12H20NO4S2R  (mitochondrion)
   Genes: PAS_chr2-1_0089

6. oxoglutarate dehydrogenase (succinyl-transferring); (r172)
   Thiamin diphosphate_C12H19N4O7P2S + 2-Oxoglutarate_C5H6O5 → CO2_CO2 + 3-Carboxy-1-hydroxypropyl-ThPP_C16H25N4O10P2S  (mitochondrion)
   Genes: PAS_chr2-1_0089

7. Succinate:CoA ligase (GDP-forming) (r1049)
   CoA_C21H36N7O16P3S + GTP_C10H16N5O14P3 + Succinate_C4H6O4 → Orthophosphate_H3O4P + Succinyl-CoA_C25H40N7O19P3S + GDP_C10H15N5O11P2  (mitochondrion)
   Genes: PAS_chr3_0831 and PAS_chr2-2_0407

8. citrate hydroxymutase (r918)
   Citrate_C6H8O7 ⇌ Isocitrate_C6H8O7  (mitochondrion)
   Genes: (PAS_chr3_0659) or (PAS_chr1-3_0104)

9. Isocitrate:NADP+ oxidoreductase (r70)
   NAD+_C21H27N7O14P2 + Isocitrate_C6H8O7 → H+_H + NADH_C21H29N7O14P2 + Oxalosuccinate_C6H6O7  (mitochondrion)
   Genes: PAS_chr2-1_0120 and PAS_chr4_0580

10. oxalosuccinate carboxy-lyase (2-oxoglutarate-forming) (r68)
   Oxalosuccinate_C6H6O7 → CO2_CO2 + 2-Oxoglutarate_C5H6O5  (mitochondrion)
   Genes: PAS_chr2-1_0120 and PAS_chr4_0580

11. acetyl-CoA:oxaloacetate C-acetyltransferase (thioester-hydrolysing) (r421)
   Acetyl-CoA_C23H38N7O17P3S + H2O_H2O + Oxaloacetate_C4H4O5 → CoA_C21H36N7O16P3S + Citrate_C6H8O7  (peroxisome)

12. citrate hydroxymutase (r919)
   Citrate_C6H8O7 ⇌ Isocitrate_C6H8O7  (peroxisome)

13. (S)-malate hydro-lyase (fumarate-forming) (r909)
   (S)-Malate_C4H6O5 ⇌ H2O_H2O + Fumarate_C4H4O4  (mitochondrion)
   Genes: PAS_chr3_0647

14. (S)-malate hydro-lyase (fumarate-forming) (r910)
   (S)-Malate_C4H6O5 ⇌ H2O_H2O + Fumarate_C4H4O4  (cytosol)
   Genes: PAS_chr3_0647

15. citrate hydroxymutase (r920)
   Citrate_C6H8O7 ⇌ Isocitrate_C6H8O7  (cytosol)

16. Isocitrate:NADP+ oxidoreductase (r69)
   NADP+_C21H28N7O17P3 + Isocitrate_C6H8O7 → H+_H + NADPH_C21H30N7O17P3 + Oxalosuccinate_C6H6O7  (cytosol)
   Genes: PAS_chr2-1_0580 and PAS_chr1-1_0233

17. oxalosuccinate carboxy-lyase (2-oxoglutarate-forming) (r67)
   Oxalosuccinate_C6H6O7 → CO2_CO2 + 2-Oxoglutarate_C5H6O5  (cytosol)
   Genes: PAS_chr2-1_0580 and PAS_chr1-1_0233

18. (S)-malate:NAD+ oxidoreductase (r1104)
   NAD+_C21H27N7O14P2 + (S)-Malate_C4H6O5 ⇌ NADH_C21H29N7O14P2 + H+_H + Oxaloacetate_C4H4O5  (cytosol)
   Genes: PAS_chr4_0815

Genes: PAS_chr2-1_0238, PAS_chr2-1_0580, PAS_chr1-1_0233, PAS_chr2-1_0120, PAS_chr4_0580, PAS_chr2-1_0089, PAS_chr2-2_0048, PAS_chr1-3_0094, PAS_chr1-1_0475, PAS_chr3_0647, PAS_chr3_0659, PAS_chr1-3_0104, PAS_chr3_0831, PAS_chr2-2_0407, PAS_chr4_0815